Pathway figure: Myocardial Ischemia/Reperfusion Injury: Molecular Insights, Forensic Perspectives, and Therapeutic Horizons
Paper: Myocardial Ischemia/Reperfusion Injury: Molecular Insights, Forensic Perspectives, and Therapeutic Horizons. Maria Sofia Fede, et al. Cells. 2025 Oct;14(19). PMC12523495, F5
Text mining of the figure suggests these Homo sapiens genes: FADD, BAX, BID, BAD, EIF2A, TRAF2, ATF4, ATF6

Caption: Schematic representation of apoptosis pathways showing the roles of hypoxia, oxidative stress, ER (endoplasmic reticulum) stress, growth factor depletion, unfolded protein response (IRE1, PERK, ATF6), Bim, and pro-caspase-9 in cardiomyocyte apoptosis during myocardial ischemia/reperfusion injury (MIRI)
